Atp6v0c (MGI:MGI:88116)
GO-CAM causal activity model. Organism: Mus musculus.

Annotated activities:
- Atp6v0c has P-type proton-exporting transporter activity [PMID 11441017]
- Atp6v0c acts causally upstream of or within vacuolar acidification [PMID 11441017]
- Atp6v0c acts causally upstream of or within lysosomal lumen acidification [PMID 11441017]
- Atp6v0c has protein binding; input Atp6v1g1 [PMID 12133826]
- Atp6v0c has protein binding; input Atp6v1g2 [PMID 12133826]
Other statements:
- Atp6v0c (part of vacuolar proton-transporting V-type ATPase complex) [PMID 11441017]